A biochemical reaction

Equation
Protein N(pi)-phospho-L-histidine + Chitobiose <=> Protein histidine + N,N'-Diacetylchitobiose 6'-phosphate

Compounds
  Protein histidine (C00615, C7H8N4O2R2)
  Chitobiose (C01674, C16H28N2O11)
  Protein N(pi)-phospho-L-histidine (C04261, C7H9N4O5PR2)
  N,N'-Diacetylchitobiose 6'-phosphate (C21152, C16H29N2O14P)

Substrate-product pairs
  Chitobiose / N,N'-Diacetylchitobiose 6'-phosphate (RC00017)
  Protein histidine / Protein N(pi)-phospho-L-histidine (RC03206)

The reaction described above: protein-Npi-phospho-L-histidine:N,N'-diacetylchitobiose 6'-O-phosphotransferase
KEGG reaction R11170

Enzymes
  protein-Npi-phosphohistidine---N,N'-diacetylchitobiose phosphotransferase (EC 2.7.1.196)

Orthologs
  cellobiose PTS system EIIA component (celC, chbA, K02759): E. coli chbA
  cellobiose PTS system EIIB component (celA, chbB, K02760): E. coli chbB
  cellobiose PTS system EIIC component (celB, chbC, K02761): E. coli chbC

Cross-references
  RHEA: 33426
